Candidate Homo sapiens genes, from OCR of the figure and alias matching: FADD, BID, CASP3

Caption: Signal transduction in the CD95 pathway. Activated, trimerized CD95 receptor forms a death inducing signalling complex (DISC) with adapter molecules FADD and procaspase-8. FADD binds to CD95 via a domain known as the death domain (DD) present in both proteins. Procaspase-8 is recruited by homologous interaction with a second domain in FADD, the death effector domain (DED). The formation of DISC leads to the release of activated caspase-8 in the form of a heterotetramer. Thereafter, caspase-8 either acts directly on caspase-3 (CASP-3) in type I cells or activates Bid to induce MMP and formation of a functional apoptosome in type II cells. Viral and cellular FLIP proteins inhibit the formation of DISC.
Paper: Viruses and apoptosis. Brian J Thomson. Int J Exp Pathol. 2001 Apr;82(2):65-76. PMC2517702, F3
Pathway figure: Signal transduction in the CD95 pathway
